Text mining of the figure suggests these Homo sapiens genes: RHO, EGFR, BCL2, BAX
Text mining of the figure suggests these Mus musculus genes: ras, Rho, Egfr, Bcl2, Bax

Caption: Figure representing the mevalonate pathway and the suggested molecular mechanisms of the action of statins. VEGFR, receptors for vascular endothelial growth factor; CoA, coenzyme A; Ras, resistance to audiogenic seizures; Raf, Raf oncogene, MEK, mitogen-activated protein kinase kinase; EGFR, epidermal growth factor receptor; ERK, extracellular-signal-regulated kinase; PI3K, phosphoinositide 3-kinase; AKT, protein kinase B; BCL2, B-cell lymphoma 2; BAX, BCL2 associated X, apoptosis Regulator.
Paper: Crosstalk between Statins and Cancer Prevention and Therapy: An Update. Beniamin Oskar Grabarek, et al. Pharmaceuticals (Basel). 2021 Dec;14(12):1220. PMC8704600, F1
Pathway figure: Crosstalk between Statins and Cancer Prevention and Therapy: An Update
